Pathway figure: Analysis and Prediction of Pathways in HeLa Cells by Integrating Biological Levels of Organization with Systems-Biology Approaches
Paper: Analysis and Prediction of Pathways in HeLa Cells by Integrating Biological Levels of Organization with Systems-Biology Approaches. Juan Carlos Higareda-Almaraz, et al. PLoS One. 2013;8(6):e65433. PMC3680226, Figure 6
Possible Homo sapiens genes, matched automatically to the figure's text: ATM, RAC1, RHOA, ATF2

Caption: An analysis was conducted combining the obtained signaling and transcriptional regulation pathways; the edges indicate the regulatory or hierarchical relationship, and the nodes indicate the pathway. The colors denote each of the hallmarks of cancer, with the two most representative hallmarks indicated per node. Additionally, we use a betwenness-weighed layout allowing the separation of dense clusters and the identification of elements with high centrality.
